MNXR110406: dTDP-3-amino-2,3,6-trideoxy-C-methyl-D-erythro-hexopyranos-4-ulose 5-epimerase

Reaction: dTDP-L-4-oxovancosamine = dTDP-3-amino-2,3,6-trideoxy-C-methyl-D-erythro-hexopyranos-4-ulose
Mass and charge balanced.
Compounds:
- dTDP-L-4-oxovancosamine (MNXM5731; chebi:32334), C17H27N3O13P2, charge 0, SMILES CC1=CN([C@H]2C[C@H](O)[C@@H](COP(=O)(O)OP(=O)(O)O[C@@H]3C[C@](C)(N)C(=O)[C@H](C)O3)O2)C(=O)NC1=O
- dTDP-3-amino-2,3,6-trideoxy-C-methyl-D-erythro-hexopyranos-4-ulose (MNXM7327; chebi:32331), C17H27N3O13P2, charge 0, SMILES CC1=CN([C@H]2C[C@H](O)[C@@H](COP(=O)(O)OP(=O)(O)O[C@@H]3C[C@](C)(N)C(=O)[C@@H](C)O3)O2)C(=O)NC1=O
EC numbers: 5.1.3; 5.1.3.-

The same reaction in each source database:
- KEGG R06628 (dTDP-3-amino-2,3,6-trideoxy-C-methyl-D-erythro-hexopyranos-4-ulose 5-epimerase): dTDP-3-amino-2,3,6-trideoxy-C-methyl-D-erythro-hexopyranos-4-ulose <=> dTDP-L-4-oxovancosamine
- MetaCyc RXN-15226 (evaD): dTDP-2,3,6-trideoxy-3-C-methyl-3-amino-4-dehydro-alpha-D-glucose => dTDP-2,3,6-trideoxy-3-C-methyl-3-amino-4-dehydro-alpha-D-gulose
- ModelSEED rxn04477 (R06628; evaD): dTDP-3-amino-2,3,6-trideoxy-C-methyl-D-erythro-hexopyranos-4-ulose = dTDP-L-4-oxovancosamine
